Organism: Homo sapiens

Receptors in cell-cell communication lists:
1. CCR 3/10: listed by Kirouac 2010

Ligand: CCL28 (MEC / CCK1)